Organism: Rhizobium johnstonii (strain DSM 114642 / LMG 32736 / 3841) (Rhizobium leguminosarum bv. viciae)

Sub-pathway: heme O from protoheme
Step 1 of 1: Protoheme IX farnesyltransferase, gene ctaB (RL1023), UniProt Q1MKI5, EC 2.5.1.141
  heme b + (2E,6E)-farnesyl diphosphate + H2O = Fe(II)-heme o + diphosphate [RHEA:28070]
  Location: Cell inner membrane; Multi-pass membrane protein
  Function: Converts heme B (protoheme IX) to heme O by substitution of the vinyl group on carbon 2 of heme B porphyrin ring with a hydroxyethyl farnesyl side group.
  Evidence for the pathway: by sequence model

Pathway: heme O biosynthesis (porphyrin-containing compound metabolism) in Rhizobium johnstonii (strain DSM 114642 / LMG 32736 / 3841) (Rhizobium leguminosarum bv. viciae).
